A lipid-related gene of Rattus norvegicus (LIPID MAPS Proteome Database).

Summary: a nuclear GTPase that interacts with PI3K [RGD, Feb 2006]
Enzyme Regulation: GAP activity is stimulated by phosphatidylinositol 4,5-bisphosphate (PIP2) and, to a lesser extent, by phosphatidylinositol 3,4,5-trisphosphate (PIP3). Phosphatidic acid potentiates PIP2 stimulation (By similarity)
Function: GTPase-activating protein (GAP) for ARF1 and ARF5, which also shows strong GTPase activity. Participates in the prevention of neuronal apoptosis by enhancing PI3 kinase activity. Aids the coupling of metabotropic glutamate receptor 1 (GRM1) to cytoplasmic PI3 kinase by interacting with Homer scaffolding proteins, and also seems to mediate anti-apoptotic effects of NGF by activating nuclear PI3 kinase. {ECO:0000269 PubMed:11136977, ECO:0000269 PubMed:11823862, ECO:0000269 PubMed:15385964, ECO:0000269 PubMed:16263930}.
Similarity: Belongs to the centaurin gamma-like family
Similarity: Contains 1 Arf-GAP domain. {ECO:0000255 PROSITE- ProRule:PRU00288}.
Similarity: Contains 1 PH domain. {ECO:0000255 PROSITE- ProRule:PRU00145}.
Similarity: Contains 2 ANK repeats. {ECO:0000255 PROSITE- ProRule:PRU00023}.
Subcellular Location: Cytoplasm. Nucleus.
Subunit: Interacts with EPB41L1, PLCG1, NF2, HOMER1 and HOMER2. {ECO:0000269 PubMed:11136977, ECO:0000269 PubMed:11823862, ECO:0000269 PubMed:14528310, ECO:0000269 PubMed:15598747}.
Tissue Specificity: Present in cortex, hippocampus and olfactory bulb but absent in cerebellum (at protein level)
KEGG pathways: Endocytosis; FoxO signaling pathway
Reactome pathways: Axon guidance; Developmental Biology; Netrin-1 signaling
GO function: ARF GTPase activator activity (IEA); GTP binding (IEA); protein kinase activator activity (IDA); protein kinase binding (IDA); zinc ion binding (IEA)
GO process: mammary gland alveolus development (IEA); negative regulation of extrinsic apoptotic signaling pathway in absence of ligand (IMP); negative regulation of neuron apoptotic process (IMP); positive regulation of JAK-STAT cascade (IEA); positive regulation of mammary gland epithelial cell proliferation (IEA); positive regulation of phosphatidylinositol 3-kinase signaling (IMP); positive regulation of protein kinase activity (IDA); positive regulation of transcription from RNA polymerase II promoter (IEA); regulation of ARF GTPase activity (IEA); small GTPase mediated signal transduction (IEA)
GO component: cytosol (TAS); mitochondrion (IEA); nucleolus (IEA); nucleus (IDA)
Domains: Ankyrin repeat; Ankyrin repeat-containing domain; Arf GTPase activating protein; Mitochondrial Rho-like; P-loop containing nucleoside triphosphate hydrolase; Pleckstrin homology domain; Pleckstrin homology-like domain

Together, these records describe Agap2, ArfGAP with GTPase domain, ankyrin repeat and PH domain 2 (Rattus norvegicus).